Pathway figure: MicroRNA regulation of the germinal center response
Paper: MicroRNA regulation of the germinal center response. Dirk Baumjohann, et al. Curr Opin Immunol. ;0:6-11. PMC4037353, F1
Text mining of the figure suggests these Homo sapiens genes: TH, RORA, ICOS, PHLPP2, PTEN, GC, CCR7, CD4, BCL6, NCOR2

Caption: MicroRNAs (miRNAs) regulate distinct aspects of the germinal center (GC) response. Upon priming by antigen-presenting dendritic cells (DCs) in the T cell area of secondary lymphoid organs, naïve CD4+ T cells differentiate into effector T helper (Th) cells that migrate into the periphery where they mediate their effector functions. T follicular helper (Tfh) cells are also generated during priming by DCs. These early Tfh cells upregulate the transcriptional repressor Bcl6 and the costimulatory molecule ICOS. Subsequent upregulation of the chemokine receptor CXCR5 and downregulation of CCR7 enables these cells to localize to the T-B zone border and interfollicular regions where they interact with activated B cells in a cognate fashion. The induction of the Tfh cell gene expression program is dependent on miRNA expression by T cells. miR-17~92 promotes Tfh cell differentiation by repressing Pten and Phlpp2the latter being an important regulator downstream in the ICOS signaling pathway. In addition, miR-17~92 prevents co-expression of effector Th cell genes that are normally not expressed by Tfh cells through repression of Rora. The generation of T follicular regulatory (Tfr) cells residing in the GC is particularly sensitive to miR-17~92 dosage. miR-10a prevents the conversion of Foxp3+ Treg cells into Tfh cells under lymphopenic conditions. The Tfh gene expression program may serve as an intermediate state in effector Th cell subset differentiation, and Tfh cells may also persist as memory cells. While most activated B cells enter the extrafollicular pathway, some clones, together with Tfh cells, reenter the follicle in a process that requires Bcl6 and SLAM-associated protein (SAP) expression by B and T cells, respectively, to establish GCs. In these structures, B cells undergo somatic hypermutation, affinity maturation, and class switch recombination to generate memory B cells and long-lived plasma cells, which produce high-affinity antibodies. miRNA expression by B cells is required for robust GC B cell responses. miR-155 regulates several aspects of the GC reaction, exerting a positive net effect. Nevertheless, miR-155 has also been shown to repress AID, a gene that is required for somatic hypermutation and class-switch recombination. miR-155 itself is regulated by Bcl6. miR-185 inhibits B cell activation, and overexpression of miR-150 or miR-181b inhibits GC B cell responses. Plasma cell differentiation is inhibited by miR-125b through repression of Blimp-1 and other targets. Overexpression of miR-155 or miR-17~92 promotes GC B cell lymphomagenesis. Follicular dendritic cells (FDCs) might regulate miRNA expression in GC B cells through cell adhesion, a process that has also been correlated with lymphomagenesis.
